Reaction: H(+) (MNXM1) [side 1] + 5-methoxybenzimidazolylcobamide (MNXM38191) [side 1] + ADP (MNXM40333) [side 1] + phosphate (MNXM9) [side 1] = 5-methoxybenzimidazolylcobamide (MNXM38191) [side 2] + ATP (MNXM3) [side 1] + H2O (WATER) [side 1]
Mass and charge balanced. Transport between compartments.
Compounds:
- H(+) (MNXM1; mnx:PROTON), H, charge 1, SMILES [H+]
- 5-methoxybenzimidazolylcobamide (MNXM38191; seedM:cpd24099), C71H96CoN18O21P2, charge -3, SMILES COC1=CC=C2C(=C1)N1C=[N+]2[C@H]2O[C@H](COP(=O)([O-])[O-])[C@@H](OP(=O)([O-])O[C@H](C)CNC(=O)CC[C@@]3(C)C4=C(C)C5=[N+]6C(=CC7=C(CCC(N)=O)[C@](C)(CC(N)=O)C8=C(C)C9=[N+]%10[C@@](C)([C@@H]([C@@H]3CC(N)=O)N4[Co-3]16%10(C[C@H]1O[C@@H](N3C=NC4=C(N)N=CN=C43)[C@H](O)[C@@H]1O)N78)[C@@](C)(CC(N)=O)[C@@H]9CCC(N)=O)C(C)(C)[C@@H]5CCC(N)=O)[C@H]2O
- ADP (MNXM40333; chebi:456216), C10H12N5O10P2, charge -3, SMILES NC1=NC=NC2=C1N=CN2[C@@H]1O[C@H](COP(=O)([O-])OP(=O)([O-])[O-])[C@@H](O)[C@H]1O
- phosphate (MNXM9; chebi:43474), HO4P, charge -2, SMILES [H]OP(=O)([O-])[O-]
- ATP (MNXM3; chebi:30616), C10H12N5O13P3, charge -4, SMILES NC1=NC=NC2=C1N=CN2[C@@H]1O[C@H](COP(=O)([O-])OP(=O)([O-])OP(=O)([O-])[O-])[C@@H](O)[C@H]1O
- H2O (WATER; mnx:WATER), H2O, charge 0, SMILES [H]O[H]

The same reaction in each source database:
- ModelSEED: H2O [inside] + ATP [inside] + 5-methoxybenzimidazolylcobamide [outside] = ADP [inside] + Phosphate [inside] + H+ [inside] + 5-methoxybenzimidazolylcobamide [inside]

Names: ATP phosphohydrolase (vitamin B12-importing); 3.6.3.33-RXN.ce.metaexp.CPD-13940_CPD-13940; vitamin B12-transporting ATPase
EC numbers: 3.6.3.33 (Transferred entry: 7.6.2.8)
Source identifiers: ModelSEED rxn18672
MetaNetX MNXR174980
